Curated chemical-gene interactions, Comparative Toxicogenomics Database
Organism: Cyprinus carpio

The compound results in increased expression of mRNA:
- ARG2, CXCR1, CXCR2, IL10, IL12A, IL1B, NOS2, TNF (PMID 17988736)
- HSC70, HSP70, HSP90AA1, HSP90AB1, NR3C1 (PMID 19061961)
- OPRD1, OPRM1 (PMID 18977430)
- MMP9 (PMID 18557954)

The compound results in increased expression of protein:
- MMP9 (PMID 18557954)

The compound results in decreased expression of mRNA:
- OPRK1 (PMID 18977430)

Interactions in context:
- Morphine promotes the reaction [the compound results in increased expression of ARG2 mRNA] (PMID 18760300)
- Morphine affects the reaction [the compound results in increased expression of CXCR1 mRNA] (PMID 18760300)
- Morphine affects the reaction [the compound results in increased expression of CXCR2 mRNA] (PMID 18760300)
- Morphine affects the reaction [the compound results in increased expression of IL10 mRNA] (PMID 18760300)
- Morphine promotes the reaction [the compound results in increased expression of IL1B mRNA] (PMID 18760300)
- N-(2(R)-2-(hydroxamidocarbonylmethyl)-4-methylpentanoyl)-L-tryptophan methylamide inhibits the reaction [the compound results in increased expression of MMP9 protein] (PMID 18557954)
- [the compound co-treated with 4-aminophenylmercuriacetate] results in increased activity of MMP9 protein (PMID 18557954)
- Morphine inhibits the reaction [the compound results in increased expression of NOS2 mRNA] (PMID 18760300)
- Morphine inhibits the reaction [the compound results in increased expression of TNF mRNA] (PMID 18760300)

Compound: Zymosan (MeSH D015054)
